Drug group: Azelastine
KEGG drug group DG01036

[Class]
- Anti-allergic agent
- DG01557  Histamine receptor antagonist
- DG01482  Histamine receptor H1 antagonist

[Members]
- D07483  Azelastine (INN)
- D00659  Azelastine hydrochloride (JP18/USP)  <JP/US>

[Comment]
- ATC code: R01AC03 R06AX19 S01GX07
